CD36
Organism: Homo sapiens
Identifier: P16671
Protein name: Platelet glycoprotein 4

Regulation collected from pathway and interaction resources:
1. THBS1 (Thrombospondin-1) activates CD36 [CellChatDB, CellPhoneDB, CellTalkDB, Cui2007, Fantom5, Guide2Pharma, HPMR, HPRD, KEGG, Lit-BM-17, Ramilowski2015, STRING, UniProt, Wang, connectomeDB2020, iTALK; PMID 10487979, 10772961, 1379600, 23640500]
2. FYN (Tyrosine-protein kinase Fyn) acts on CD36 [BioGRID, Cui2007, HPRD, PhosphoPoint, SPIKE, Wang; PMID 1715582, 7521304, 16713569]
3. LYN (Tyrosine-protein kinase Lyn) acts on CD36 [HPRD, KEGG, PhosphoPoint, REACH; PMID 1715582, 32958780]
4. TLR6 (Toll-like receptor 6) acts on CD36 [Cellinker, InnateDB; PMID 19471024, 20037584]
5. ALPI (Intestinal-type alkaline phosphatase) acts on CD36 [DEPOD; PMID 21900644]
6. APP (Amyloid-beta precursor protein) activates CD36 [HINT, Wang; PMID 21832049]
7. CD9 (CD9 antigen) acts on CD36 [Cellinker, HPRD; PMID 11238109]
8. COL1A1 (Collagen alpha-1(I) chain) acts on CD36 [CellTalkDB, Cellinker, EMBRACE, Fantom5, HPRD, Ramilowski2015, STRING, connectomeDB2020, iTALK; PMID 2468670]
9. COL1A2 (Collagen alpha-2(I) chain) acts on CD36 [CellTalkDB, Cellinker, EMBRACE, Fantom5, HPRD, Ramilowski2015, STRING, iTALK; PMID 10772928]
10. COMP (Cartilage oligomeric matrix protein) activates CD36 [CellChatDB, CellTalkDB, KEGG, Wang; PMID 30231922]
11. GRK2 (G protein-coupled receptor kinase 2) inhibits CD36 [SIGNOR; PMID 30171848]
12. ITGA6 (Integrin alpha-6) acts on CD36 [Cellinker, HPRD; PMID 11238109]
13. LY6H (Lymphocyte antigen 6H) acts on CD36 [ICELLNET; PMID 36178190]
14. MATK (Megakaryocyte-associated tyrosine-protein kinase) acts on CD36 [HPRD, PhosphoPoint; PMID 9171348]
15. NRN1 (Neuritin) acts on CD36 [ICELLNET; PMID 36178190]
16. PCSK9 (Proprotein convertase subtilisin/kexin type 9) acts on CD36 [Cellinker; PMID 29209441]
17. PPARG (Peroxisome proliferator-activated receptor gamma) activates CD36 [SPIKE, Wang; PMID 20592862]
18. PRKCA (Protein kinase C alpha type) acts on CD36 [PhosphoSite, RLIMS-P, iPTMnet; PMID 22247259]
19. S100A12 (Protein S100-A12) acts on CD36 [CellTalkDB; PMID 27734162]
20. S100A8 (Protein S100-A8) acts on CD36 [CellTalkDB; PMID 31794767]
21. S100A9 (Protein S100-A9) acts on CD36 [CellTalkDB; PMID 24691441]
22. SAA1 (Serum amyloid A-1 protein) acts on CD36 [ICELLNET, connectomeDB2020; PMID 20075072]
23. SCRG1 (Scrapie-responsive protein 1) acts on CD36 [ICELLNET; PMID 36178190]
24. SRC (Proto-oncogene tyrosine-protein kinase Src) acts on CD36 [HPRD, PhosphoPoint; PMID 7521304]
25. THBS2 (Thrombospondin-2) activates CD36 [CellChatDB, CellPhoneDB, CellTalkDB, UniProt, Wang; PMID 20714802]
26. THBS3 (Thrombospondin-3) activates CD36 [CellChatDB, Cellinker, Wang; PMID 1379600]
27. TLR2 (Toll-like receptor 2) acts on CD36 [Cellinker; PMID 19471024]
28. VWC2L (von Willebrand factor C domain-containing protein 2-like) acts on CD36 [ICELLNET; PMID 36178190]
29. YES1 (Tyrosine-protein kinase Yes) acts on CD36 [HPRD, PhosphoPoint; PMID 7521304]
30. Signalling regulators without a cited paper, each activates CD36: AHR, INS, RXRA, RXRB, RXRG [Wang]; SCN8A [KEGG]; THBS4 [CellChatDB, Wang]
31. Signalling regulators without a cited paper, each inhibits CD36: RUNX3 [Wang]
32. PPARG (Peroxisome proliferator-activated receptor gamma) induces transcription of CD36 [ARACNe-GTEx, ExTRI, KEGG, NTNU.Curated, Pavlidis2021, ReMap, RegNetwork, TRED, TRRUST, DoRothEA confidence A; PMID 10432118, 11595817, 11795270, 11867619, 14752028, 15104237, 16407258, 16556603, 16959872, 17322100, 18072748, 18242221, 18948972, 20950277, 25721714]
33. PPARA (Peroxisome proliferator-activated receptor alpha) induces transcription of CD36 [ExTRI, GEREDB, KEGG, NTNU.Curated, RegNetwork, TRED, TRRUST, DoRothEA confidence A; PMID 11867619, 12118000, 12419306, 16556603, 16713233, 16890192, 20110263, 9642225]
34. NR1H3 (Oxysterols receptor LXR-alpha) induces transcription of CD36 [ExTRI, NTNU.Curated, TFactS, DoRothEA confidence D; PMID 16461908, 16959872, 18072748, 18242221, 18948972, 19258656]
35. NFE2L2 (Nuclear factor erythroid 2-related factor 2) induces transcription of CD36 [ExTRI, GEREDB, NTNU.Curated; PMID 14752028, 18302760, 18585365, 22511637]
36. NR1I2 (Nuclear receptor subfamily 1 group I member 2) induces transcription of CD36 [ExTRI, GEREDB, NTNU.Curated; PMID 16556603, 18072748, 18242221, 19436068]
37. CEBPA (CCAAT/enhancer-binding protein alpha) induces transcription of CD36 [ExTRI, NTNU.Curated, PAZAR, ReMap, DoRothEA confidence B; PMID 18263877]
38. E2F4 (Transcription factor E2F4) regulates transcription of CD36 [HTRIdb; PMID 17531812]
39. HIF1A (Hypoxia-inducible factor 1-alpha) induces transcription of CD36 [ExTRI, ReMap, TFe, DoRothEA confidence A; PMID 19640849]
40. NR2C2 (Nuclear receptor subfamily 2 group C member 2) induces transcription of CD36 [ExTRI, GEREDB, NTNU.Curated; PMID 19666541]
41. RUNX3 (Runt-related transcription factor 3) represses transcription of CD36 [TRRUST, DoRothEA confidence D; PMID 16887969]
42. STAT1 (Signal transducer and activator of transcription 1-alpha/beta) induces transcription of CD36 [GEREDB, PAZAR, Pavlidis2021, DoRothEA confidence D; PMID 17533179]
43. TCF4 (Transcription factor 4) induces transcription of CD36 [Pavlidis2021; PMID 25721714]
44. TFAP2B (Transcription factor AP-2-beta) induces transcription of CD36 [ExTRI, NTNU.Curated; PMID 20659467]
45. hsa-miR-145 targets the mRNA of CD36 [miRTarBase; PMID 33517563]
46. Phosphorylation at Thr92 by PRKCA [PhosphoSite, RLIMS-P; PMID 22247259]

Intercellular roles and location: adhesion, cell adhesion, cell surface, ecm, extracellular, intracellular, ligand regulator, matrix adhesion, plasma membrane, plasma membrane transmembrane, receptor, transmembrane